Pathway figure: Relationship Between Short-chain Fatty Acids and Parkinson’s Disease: A Review from Pathology to Clinic
Paper: Relationship Between Short-chain Fatty Acids and Parkinson’s Disease: A Review from Pathology to Clinic. Wen-Xiang Duan, et al. Neurosci Bull. 2024 Apr;40(4):500-516. PMC11003953, F3
Candidate Homo sapiens genes, from OCR of the figure and alias matching: BDNF, CLOCK, FFAR3, FFAR2

Caption: Role of short-chain fatty acids in non-motor symptoms of Parkinson’s disease. SCFAs have potential therapeutic value for non-motor symptoms of PD. SCFAs can promote enterochromaffin cells to secrete 5-HT through the p-CREB-AANAT signal pathway and combine with its role in promoting neurotrophic factors BDNF and GDNF and regulating neuroinflammation, which can effectively improve depressive symptoms. In addition, SCFAs can also promote the secretion of melatonin by intestinal chromaffin cells and regulate the peripheral biological clock. Also, SCFAs can combine with FFAR2 and FFAR3 in the hepatoportal region to release signals to the central nervous system, increase NREMS sleep and reduce body temperature to enhance sleep. Finally, SCFAs can act on intestinal neurons and increase intestinal motility by inhibiting HDACs. Combined with their functions of inhibiting intestinal inflammation and enhancing the intestinal mucosal barrier, they can improve constipation symptoms. Created with BioRender.com.
